Diagram demonstrating the molecular mechanisms of prolonged preoperative fasting and surgical stress in development of postoperative insulin-resistant hyperglycemia and unfolded protein response in the peripheral skeletal muscles
Prolonged preoperative fasting induces postoperative insulin resistance by ER-stress mediated Glut4 down-regulation in skeletal muscles. Ming-Wei Lin, et al. Int J Med Sci. 2021;18(5):1189-1197. PMC7847634, F6

Diagram demonstrating the molecular mechanisms of prolonged preoperative fasting and surgical stress in development of postoperative insulin-resistant hyperglycemia and unfolded protein response in the peripheral skeletal muscles. This “2-hit” model induces ER stress in the skeletal muscles and in turn, suppresses muscular glucose transportation by attenuating Glut4 expression and increasing intracellular Ca2+ loading. Elevated ER stress also promotes skeletal muscle protein breakdown through the activation of IRE-1α/JNK pathway.

Candidate Homo sapiens genes, from OCR of the figure and alias matching: SLC2A4, PLN, ATP2A2
